Malondialdehyde (part 2 of 14)
Rattus norvegicus, Comparative Toxicogenomics Database, MeSH D008315

- Carvedilol inhibits the reaction [[Aspirin results in increased detection of oxidative stress] which results in increased abundance of Malondialdehyde], in Gastric Mucosa (PMID 32295429)
- Catechin analog inhibits the reaction [[Benzo(a)pyrene results in increased detection of oxidative stress] which results in increased abundance of Malondialdehyde], in Serum (PMID 34027802)
- Catechin inhibits the reaction [[Doxorubicin results in increased detection of oxidative stress] which results in increased abundance of Malondialdehyde], in Heart (PMID 34427160)
- celastrol inhibits the reaction [[lipopolysaccharide, Escherichia coli O111 B4 results in increased detection of oxidative stress] which results in increased abundance of Malondialdehyde], in Hepatocytes (PMID 36827925)
- [Chlorodiphenyl (54% Chlorine) results in increased detection of oxidative stress] which results in increased abundance of Malondialdehyde, in Testis (PMID 35822628)
- Chlorpyrifos promotes the reaction [[iprodione results in increased detection of oxidative stress] which results in increased abundance of Malondialdehyde], in Testis (PMID 34060014)
- [Chlorpyrifos results in increased detection of oxidative stress] which results in decreased abundance of Malondialdehyde, in Testis (PMID 34060014)
- [Chlorpyrifos results in increased detection of oxidative stress] which results in increased abundance of Malondialdehyde, in Brain (PMID 35448458)
- [Chlorpyrifos results in increased detection of oxidative stress] which results in increased abundance of Malondialdehyde, in Kidney (PMID 38849050)
- [chromium hexavalent ion results in increased detection of oxidative stress] which results in increased abundance of Malondialdehyde, in Liver (PMID 35024197)
- chrysin inhibits the reaction [[Cadmium results in increased detection of oxidative stress] which results in increased abundance of Malondialdehyde], in Kidney (PMID 37224935)
- cilnidipine inhibits the reaction [[Iohexol results in increased detection of oxidative stress] which results in increased abundance of Malondialdehyde], in Serum (PMID 36207783)
- [Cisplatin results in increased detection of oxidative stress] which results in increased abundance of Malondialdehyde, in Kidney (PMID 37561086, 39645019)
- [Cisplatin results in increased detection of oxidative stress] which results in increased abundance of Malondialdehyde, in Testis (PMID 36122812)
- [Cisplatin results in increased detection of oxidative stress] which results in increased abundance of Malondialdehyde, in Liver (PMID 34151639)
- [Cisplatin results in increased detection of oxidative stress] which results in increased abundance of Malondialdehyde, in Serum (PMID 39608515)
- citronellal inhibits the reaction [[Doxorubicin results in increased detection of oxidative stress] which results in increased abundance of Malondialdehyde], in Heart (PMID 34813134)
- coenzyme Q10 inhibits the reaction [[Cyclophosphamide results in increased detection of oxidative stress] which results in increased abundance of Malondialdehyde], in Hippocampus (PMID 39209270)
- coenzyme Q10 inhibits the reaction [[lead acetate results in increased detection of oxidative stress] which results in increased abundance of Malondialdehyde], in Kidney (PMID 32116774)
- coenzyme Q10 inhibits the reaction [[Vincristine results in increased detection of oxidative stress] which results in increased abundance of Malondialdehyde], in Sciatic Nerve (PMID 34939713)
- [[colistinmethanesulfonic acid results in increased abundance of Colistin] which results in increased detection of oxidative stress] which results in increased abundance of Malondialdehyde, in Kidney (PMID 33111558)
- [[Copper Sulfate results in increased abundance of Copper] which results in increased detection of oxidative stress] which results in increased abundance of Malondialdehyde, in Cerebral Cortex (PMID 34577062)
- corilagin inhibits the reaction [[Doxorubicin results in increased detection of oxidative stress] which results in increased abundance of Malondialdehyde], in Heart, Mitochondria (PMID 34605098)
- Curcumin inhibits the reaction [[[Copper Sulfate results in increased abundance of Copper] which results in increased detection of oxidative stress] which results in increased abundance of Malondialdehyde], in Cerebral Cortex (PMID 34577062)
- Curcumin inhibits the reaction [[Lamotrigine results in increased detection of oxidative stress] which results in increased abundance of Malondialdehyde], in Ovary (PMID 38050455)
- Curcumin inhibits the reaction [[Lamotrigine results in increased detection of oxidative stress] which results in increased abundance of Malondialdehyde], in Uterus (PMID 38050455)
- Curcumin inhibits the reaction [[Rotenone affects detection of oxidative stress] which results in increased abundance of Malondialdehyde], in Brain (PMID 34042043)
- [Cyclophosphamide results in increased detection of oxidative stress] which results in increased abundance of Malondialdehyde, in Hepatic Stellate Cells, Cell Line, Transformed (PMID 38740238)
- [Cyclophosphamide results in increased detection of oxidative stress] which results in increased abundance of Malondialdehyde (PMID 39209270)
- [Cytarabine results in increased detection of oxidative stress] which results in increased abundance of Malondialdehyde, in Placenta (PMID 33225757)
- [Cytarabine results in increased detection of oxidative stress] which results in increased abundance of Malondialdehyde, in Fetus (PMID 33225757)
- dapagliflozin inhibits the reaction [[Arsenic Trioxide results in increased detection of oxidative stress] which results in increased abundance of Malondialdehyde], in Liver (PMID 38070468)
- dapagliflozin inhibits the reaction [[Doxorubicin results in increased detection of oxidative stress] which results in increased abundance of Malondialdehyde], in Heart (PMID 38997059)
- Deferoxamine inhibits the reaction [[[Copper Sulfate results in increased abundance of Copper] which results in increased detection of oxidative stress] which results in increased abundance of Malondialdehyde], in Cerebral Cortex (PMID 34577062)
- Dexmedetomidine inhibits the reaction [[Hydrogen Peroxide results in increased detection of oxidative stress] which results in increased abundance of Malondialdehyde], in PC12 Cells (PMID 34121490)
- dexpanthenol inhibits the reaction [[Nicotine results in increased detection of oxidative stress] which results in increased abundance of Malondialdehyde], in Liver (PMID 38229321)
- [diacerein co-treated with Fluorouracil] inhibits the reaction [[Trichloroacetic Acid results in increased detection of oxidative stress] which results in increased abundance of Malondialdehyde], in Liver (PMID 34794354)
- diacerein inhibits the reaction [[Trichloroacetic Acid results in increased detection of oxidative stress] which results in increased abundance of Malondialdehyde], in Liver (PMID 34794354)
- diallyl disulfide inhibits the reaction [[Cadmium results in increased detection of oxidative stress] which results in increased abundance of Malondialdehyde], in Testis (PMID 39536426)
- [Diazinon results in increased detection of oxidative stress] which results in increased abundance of Malondialdehyde, in Serum (PMID 35403302)
- [Diazinon results in increased detection of oxidative stress] which results in increased abundance of Malondialdehyde, in Liver (PMID 35403302)
- [[Dietary Fats co-treated with Dust] affects detection of oxidative stress] which affects the abundance of Malondialdehyde, in Liver (PMID 34745924)
- [[Dietary Fats co-treated with Sucrose] results in increased detection of oxidative stress] which results in increased abundance of Malondialdehyde, in Kidney (PMID 39986364)
- Dietary Fats promotes the reaction [[Permethrin results in increased detection of oxidative stress] which results in increased abundance of Malondialdehyde], in Heart (PMID 34224971)
- [Dietary Fats results in increased detection of oxidative stress] which results in increased abundance of Malondialdehyde, in Heart (PMID 34224971)
- [[Dietary Sugars co-treated with [Dietary Fats results in increased abundance of Streptozocin]] results in increased detection of oxidative stress] which results in increased abundance of Malondialdehyde, in Kidney (PMID 36510688)
- [[Diethylhexyl Phthalate co-treated with Dibutyl Phthalate co-treated with bisphenol A] affects detection of oxidative stress] which results in increased abundance of Malondialdehyde, in Kidney (PMID 34793900)
- [Diethylhexyl Phthalate results in increased detection of oxidative stress] which results in increased abundance of Malondialdehyde, in Kidney (PMID 34793900)
- [Diethylhexyl Phthalate results in increased detection of oxidative stress] which results in increased abundance of Malondialdehyde, in Kidney, Mitochondria (PMID 35510228)
- [Diethylhexyl Phthalate results in increased detection of oxidative stress] which results in increased abundance of Malondialdehyde, in Liver (PMID 28065941)
- [Diethylnitrosamine results in increased detection of oxidative stress] which results in increased abundance of Malondialdehyde, in Liver (PMID 38367245)
- [Diquat results in increased detection of oxidative stress] which results in increased abundance of Malondialdehyde, in Kidney (PMID 37277018)
- [Doxorubicin affects detection of oxidative stress] which results in increased abundance of Malondialdehyde, in Heart (PMID 35137609)
- Doxorubicin inhibits the reaction [[9,10-Dimethyl-1,2-benzanthracene results in increased detection of oxidative stress] which results in increased abundance of Malondialdehyde], in Mammary Glands, Animal (PMID 39214269)
- Doxorubicin promotes the reaction [1,2-Dihydroxybenzene-3,5-Disulfonic Acid Disodium Salt inhibits the reaction [[9,10-Dimethyl-1,2-benzanthracene results in increased detection of oxidative stress] which results in increased abundance of Malondialdehyde]], in Mammary Glands, Animal (PMID 39214269)
- [Doxorubicin results in increased detection of oxidative stress] which results in increased abundance of Malondialdehyde, in Heart, Mitochondria (PMID 34605098)
- [Doxorubicin results in increased detection of oxidative stress] which results in increased abundance of Malondialdehyde, in Heart (PMID 34427160, 34635025, 34813134)
- [Doxorubicin results in increased detection of oxidative stress] which results in increased abundance of Malondialdehyde, in Myocardium, Cell Line (PMID 37030624)
- [Doxorubicin results in increased detection of oxidative stress] which results in increased abundance of Malondialdehyde, in Myocytes, Cardiac, Cells, Cultured (PMID 36639017)
- [Doxorubicin results in increased detection of oxidative stress] which results in increased abundance of Malondialdehyde, in Serum (PMID 33882726, 38651543)
- [Doxorubicin results in increased detection of oxidative stress] which results in increased abundance of Malondialdehyde, in Kidney (PMID 36988379, 37840533, 39029857)
- [Doxorubicin results in increased detection of oxidative stress] which results in increased abundance of Malondialdehyde, in Myocardium (PMID 33882726)
- [Doxorubicin results in increased detection of oxidative stress] which results in increased abundance of Malondialdehyde, in Myocytes, Cardiac, Cell Line (PMID 39089415)
- [Doxorubicin results in increased detection of oxidative stress] which results in increased secretion of Malondialdehyde, in Myocytes, Cardiac, Cells, Cultured (PMID 34105389)
- [Dust results in increased detection of oxidative stress] which results in increased abundance of Malondialdehyde, in Liver (PMID 33953864, 37183931)
- Eicosapentaenoic Acid inhibits the reaction [[Estradiol results in increased detection of oxidative stress] which results in increased abundance of Malondialdehyde], in Uterus (PMID 36774993)
- elaidic acid promotes the reaction [[Acrylamide results in increased detection of oxidative stress] which results in increased abundance of Malondialdehyde], in Hepatic Stellate Cells, Cell Line, Transformed (PMID 38740238)
- [Ephedrine results in increased detection of oxidative stress] which results in increased abundance of Malondialdehyde, in Liver (PMID 32729338)
- epigallocatechin gallate inhibits the reaction [[1,2-Dimethylhydrazine results in increased detection of oxidative stress] which results in increased abundance of Malondialdehyde], in Colon (PMID 33754881)
- epigallocatechin gallate inhibits the reaction [[Morphine results in increased detection of oxidative stress] which results in increased abundance of Malondialdehyde], in Hippocampus (PMID 32129083)
- [ershiwuwei shanhu results in increased detection of oxidative stress] which results in increased abundance of Malondialdehyde (PMID 34517062)
- [Erythrosine results in increased detection of oxidative stress] which results in increased abundance of Malondialdehyde, in Liver (PMID 39843243)
- [Erythrosine results in increased detection of oxidative stress] which results in increased abundance of Malondialdehyde, in Kidney (PMID 39843243)
- [Estradiol results in increased detection of oxidative stress] which results in increased abundance of Malondialdehyde, in Uterus (PMID 36774993)
- [[Ethylene Glycol co-treated with Calcium Oxalate] results in increased detection of oxidative stress] which results in increased abundance of Malondialdehyde, in Kidney (PMID 37414240)
- Eugenol inhibits the reaction [[Streptozocin results in increased detection of oxidative stress] which results in increased abundance of Malondialdehyde], in Testis (PMID 38047382)
- evodiamine inhibits the reaction [[Bortezomib results in increased detection of oxidative stress] which results in increased abundance of Malondialdehyde], in Ganglia, Spinal, Neurons (PMID 38010754)
- evodiamine inhibits the reaction [[Bortezomib results in increased detection of oxidative stress] which results in increased abundance of Malondialdehyde], in Schwann Cells, Cell Line, Transformed (PMID 38010754)
- Farnesol inhibits the reaction [[Chlorpyrifos results in increased detection of oxidative stress] which results in increased abundance of Malondialdehyde], in Kidney (PMID 38849050)
- Fatty Acids, Omega-3 inhibits the reaction [[Acetaminophen results in increased detection of oxidative stress] which results in increased abundance of Malondialdehyde], in Liver (PMID 32909844)
- Febuxostat inhibits the reaction [[Arsenic Trioxide results in increased detection of oxidative stress] which results in increased abundance of Malondialdehyde], in Kidney (PMID 37689273)
- Febuxostat inhibits the reaction [[Thioacetamide results in increased detection of oxidative stress] which results in increased abundance of Malondialdehyde], in Liver (PMID 39489394)
- Fenofibrate inhibits the reaction [[Doxorubicin results in increased detection of oxidative stress] which results in increased abundance of Malondialdehyde], in Kidney (PMID 36988379)
- Fenofibrate promotes the reaction [Pioglitazone inhibits the reaction [[Doxorubicin results in increased detection of oxidative stress] which results in increased abundance of Malondialdehyde]], in Kidney (PMID 36988379)
- ferulic acid inhibits the reaction [[Cisplatin results in increased detection of oxidative stress] which results in increased abundance of Malondialdehyde], in Liver (PMID 36270770)
- Flavonoids inhibits the reaction [[Aluminum Chloride results in increased detection of oxidative stress] which results in increased abundance of Malondialdehyde], in Hippocampus (PMID 34663170)
- Flavonoids inhibits the reaction [[Aluminum Chloride results in increased detection of oxidative stress] which results in increased abundance of Malondialdehyde], in Cerebral Cortex (PMID 34663170)
- [Fluorides results in increased detection of oxidative stress] which results in increased abundance of Malondialdehyde, in Heart (PMID 34227456)
- [Fluorides results in increased detection of oxidative stress] which results in increased abundance of Malondialdehyde, in Testis (PMID 33641618)
- [[Fluorouracil co-treated with Leucovorin co-treated with 1,2-Dimethylhydrazine] results in increased detection of oxidative stress] which results in increased abundance of Malondialdehyde, in Colon (PMID 32524861)
- Fluorouracil inhibits the reaction [[Trichloroacetic Acid results in increased detection of oxidative stress] which results in increased abundance of Malondialdehyde], in Liver (PMID 34794354)
- [Fluorouracil results in increased detection of oxidative stress] which results in increased abundance of Malondialdehyde, in Heart (PMID 34800596)
- [Fluoxetine results in increased detection of oxidative stress] which results in increased abundance of Malondialdehyde, in Liver (PMID 34669537)
- galangin inhibits the reaction [[[Cadmium Chloride results in increased abundance of Cadmium] which results in increased detection of oxidative stress] which results in increased abundance of Malondialdehyde], in Kidney (PMID 35384154)
- Gallic Acid affects the reaction [[[Dietary Fats co-treated with Dust] affects detection of oxidative stress] which affects the abundance of Malondialdehyde], in Liver (PMID 34745924)
- Gallic Acid inhibits the reaction [[Dust results in increased detection of oxidative stress] which results in increased abundance of Malondialdehyde], in Liver (PMID 33953864)
- gamma-glutamylcysteine inhibits the reaction [[[Cadmium Chloride results in increased abundance of Cadmium] which affects detection of oxidative stress] which results in increased abundance of Malondialdehyde], in PC12 Cells (PMID 34767868)
- gamma-sitosterol inhibits the reaction [[[Dietary Fats co-treated with Sucrose] results in increased detection of oxidative stress] which results in increased abundance of Malondialdehyde], in Kidney (PMID 39986364)
- ganoderic acid A inhibits the reaction [[Lipopolysaccharides results in increased detection of oxidative stress] which results in increased abundance of Malondialdehyde], in Serum (PMID 39111524)
- GHRL protein inhibits the reaction [[Cisplatin results in increased detection of oxidative stress] which results in increased abundance of Malondialdehyde], in Liver (PMID 34151639)
- Glutamic Acid inhibits the reaction [zolmitriptan inhibits the reaction [[Reserpine results in increased detection of oxidative stress] which results in increased abundance of Malondialdehyde]], in Brain (PMID 38229316)
- Glyburide inhibits the reaction [[[Dietary Sugars co-treated with [Dietary Fats results in increased abundance of Streptozocin]] results in increased detection of oxidative stress] which results in increased abundance of Malondialdehyde], in Kidney (PMID 36510688)
- Glyburide promotes the reaction [[Isoproterenol results in increased detection of oxidative stress] which results in increased abundance of Malondialdehyde], in Heart (PMID 35305975)
- Glycyrrhizic Acid inhibits the reaction [[Sodium Nitrite results in increased detection of oxidative stress] which results in increased abundance of Malondialdehyde], in Lung (PMID 33030083)
- Glycyrrhizic Acid inhibits the reaction [[Sodium Nitrite results in increased detection of oxidative stress] which results in increased abundance of Malondialdehyde], in Salivary Glands (PMID 33030083)
- [Glyphosate results in increased detection of oxidative stress] which results in increased abundance of Malondialdehyde, in Liver (PMID 33797725)
- [Glyphosate results in increased detection of oxidative stress] which results in increased abundance of Malondialdehyde, in Testis (PMID 34906888)
- Grape Seed Proanthocyanidins inhibits the reaction [[aristolochic acid I results in increased detection of oxidative stress] which results in increased abundance of Malondialdehyde], in Liver (PMID 35850572)
- Grape Seed Proanthocyanidins inhibits the reaction [[[Cadmium Chloride results in increased abundance of Cadmium] which results in increased detection of oxidative stress] which results in increased abundance of Malondialdehyde], in Erythrocytes, Membranes (PMID 26089033)
- GSK3B protein affects the reaction [[Matrines results in increased detection of oxidative stress] which results in increased abundance of Malondialdehyde], in Kidney Tubules, Proximal, Epithelial Cells, Cell Line (PMID 37075934)
- Gum Arabic inhibits the reaction [[butralin results in increased detection of oxidative stress] which results in increased abundance of Malondialdehyde], in Kidney (PMID 34240313)
- [hexafluoron results in increased detection of oxidative stress] which results in increased abundance of Malondialdehyde, in Liver (PMID 34993831)
- [hexafluoron results in increased detection of oxidative stress] which results in increased abundance of Malondialdehyde, in Kidney (PMID 34993831)
- [Histamine results in increased detection of oxidative stress] which results in increased abundance of Malondialdehyde, in Brain (PMID 38348711)
- [Hydrogen Peroxide results in increased detection of oxidative stress] which results in increased abundance of Malondialdehyde, in PC12 Cells (PMID 34121490)
- [Hydrogen Peroxide results in increased detection of oxidative stress] which results in increased abundance of Malondialdehyde, in Granulosa Cells, Cells, Cultured (PMID 32954801)
- icariin inhibits the reaction [[Cadmium results in increased detection of oxidative stress] which results in increased abundance of Malondialdehyde], in Kidney (PMID 39197519)
- [icatibant co-treated with Captopril] inhibits the reaction [[bisphenol A results in increased detection of oxidative stress] which results in increased abundance of Malondialdehyde], in Lung (PMID 38027817)
- [imidacloprid results in increased detection of oxidative stress] which results in increased abundance of Malondialdehyde, in Spleen (PMID 35398170)
- [imidacloprid results in increased detection of oxidative stress] which results in increased abundance of Malondialdehyde, in Thymus Gland (PMID 35398170)
- [imidacloprid results in increased detection of oxidative stress] which results in increased abundance of Malondialdehyde, in Testis (PMID 34171690)
- [imidacloprid results in increased detection of oxidative stress] which results in increased abundance of Malondialdehyde, in Brain (PMID 37648049)
- [indoleacetic acid results in increased detection of oxidative stress] which results in increased abundance of Malondialdehyde, in Heart (PMID 38555004)
- [Indomethacin results in increased detection of oxidative stress] which results in increased abundance of Malondialdehyde, in Gastric Mucosa (PMID 37483153)
- [Iohexol results in increased detection of oxidative stress] which results in increased abundance of Malondialdehyde, in Serum (PMID 36207783)
- iprodione promotes the reaction [[Chlorpyrifos results in increased detection of oxidative stress] which results in increased abundance of Malondialdehyde], in Testis (PMID 34060014)
- [iprodione results in increased detection of oxidative stress] which results in increased abundance of Malondialdehyde, in Testis (PMID 34060014)
- [Iron results in increased detection of oxidative stress] which results in increased abundance of Malondialdehyde, in Liver (PMID 35247364)
- [Isoflurane results in increased detection of oxidative stress] which results in increased abundance of Malondialdehyde, in Hippocampus (PMID 36000339)
- [Isoproterenol results in increased detection of oxidative stress] which results in increased abundance of Malondialdehyde, in Heart (PMID 35305975, 36414029)
- [Isoproterenol results in increased detection of oxidative stress] which results in increased abundance of Malondialdehyde, in Myocardium (PMID 37806379)
- [Ketamine results in increased detection of oxidative stress] which results in increased abundance of Malondialdehyde, in PC12 Cells (PMID 34670429)
- KN 93 inhibits the reaction [[Iohexol results in increased detection of oxidative stress] which results in increased abundance of Malondialdehyde], in Serum (PMID 36207783)
- [Lamotrigine results in increased detection of oxidative stress] which results in increased abundance of Malondialdehyde, in Ovary (PMID 38050455)
- [Lamotrigine results in increased detection of oxidative stress] which results in increased abundance of Malondialdehyde, in Uterus (PMID 38050455)
- [lead acetate results in increased detection of oxidative stress] which results in increased abundance of Malondialdehyde, in Kidney (PMID 32116774)
- [lead acetate results in increased detection of oxidative stress] which results in increased abundance of Malondialdehyde, in Testis (PMID 36807407, 37471654)
- [[lead chloride co-treated with Cadmium Chloride co-treated with Mercuric Chloride co-treated with sodium arsenite] results in increased detection of oxidative stress] which results in increased abundance of Malondialdehyde, in Cerebral Cortex (PMID 36646412)
- [[lead chloride co-treated with Cadmium Chloride co-treated with Mercuric Chloride co-treated with sodium arsenite] results in increased detection of oxidative stress] which results in increased abundance of Malondialdehyde, in Cerebellum (PMID 36646412)
- [Lead results in increased detection of oxidative stress] which results in increased abundance of Malondialdehyde, in Brain (PMID 34816377)
- leonurine inhibits the reaction [[Iron results in increased detection of oxidative stress] which results in increased abundance of Malondialdehyde], in Liver (PMID 35247364)
- [Levodopa co-treated with Carbidopa] inhibits the reaction [[Reserpine results in increased detection of oxidative stress] which results in increased abundance of Malondialdehyde], in Brain (PMID 38229316)
- Linseed Oil inhibits the reaction [[Streptozocin results in increased detection of oxidative stress] which results in increased abundance of Malondialdehyde], in Brain (PMID 25669659)
- [[lipopolysaccharide, E coli O55-B5 co-treated with Dimethyl Sulfoxide] results in increased detection of oxidative stress] which results in increased abundance of Malondialdehyde, in Liver (PMID 37365769)
- [lipopolysaccharide, E coli O55-B5 results in increased detection of oxidative stress] which results in increased abundance of Malondialdehyde, in Liver (PMID 37365769)
- [lipopolysaccharide, E coli O55-B5 results in increased detection of oxidative stress] which results in increased abundance of Malondialdehyde, in Lung (PMID 39873358)
- [lipopolysaccharide, Escherichia coli O111 B4 results in increased detection of oxidative stress] which results in increased abundance of Malondialdehyde, in Hepatocytes (PMID 36827925)
- [Lipopolysaccharides results in increased detection of oxidative stress] which results in increased abundance of Malondialdehyde, in Aorta (PMID 38229310)
- [Lipopolysaccharides results in increased detection of oxidative stress] which results in increased abundance of Malondialdehyde, in Serum (PMID 39111524)
- lipoxin A4 methyl ester inhibits the reaction [[Ketamine results in increased detection of oxidative stress] which results in increased abundance of Malondialdehyde], in PC12 Cells (PMID 34670429)
- Lithium Chloride inhibits the reaction [citronellal inhibits the reaction [[Doxorubicin results in increased detection of oxidative stress] which results in increased abundance of Malondialdehyde]], in Heart (PMID 34813134)
- Lithium Chloride inhibits the reaction [[Matrines results in increased detection of oxidative stress] which results in increased abundance of Malondialdehyde], in Kidney Tubules, Proximal, Epithelial Cells, Cell Line (PMID 37075934)
- Lithium Chloride promotes the reaction [[Cisplatin results in increased detection of oxidative stress] which results in increased abundance of Malondialdehyde], in Serum (PMID 39608515)
- Losartan inhibits the reaction [[bisphenol A results in increased detection of oxidative stress] which results in increased abundance of Malondialdehyde], in Lung (PMID 38027817)
- [malachite green results in increased detection of oxidative stress] which results in increased abundance of Malondialdehyde, in Frontal Lobe (PMID 37813177)
- [malachite green results in increased detection of oxidative stress] which results in increased abundance of Malondialdehyde, in Hippocampus (PMID 37813177)
